Pathway figure: Enzymes of the cholesterol synthesis pathway regulated by SREBP-2
Paper: The Effect of 24S-Hydroxycholesterol on Cholesterol Homeostasis in Neurons: Quantitative Changes to the Cortical Neuron Proteome. Yuqin Wang, et al. J Proteome Res. 2008 Apr;7(4):1606-1614. PMC2374888, Figure 1
Automatic matches of the figure's words to Homo sapiens gene names (unchecked): CYP51A1

Caption: Enzymes of the cholesterol synthesis pathway regulated by SREBP-2. Enzymes written in blue were found to be down-regulated in cortical neurons by treatment with 24S-hydroxycholesterol. The EC number is given for these enzymes. Some enzymes have multiple names as indicated in the figure. Farnesyl-PP represents a branch point between cholesterol synthesis and that of non-steroidal isoprenoids. Formation of geranylgeranyl-PP (indicated by the red arrow) by farnesyltranstransferase (EC 2.5.1.29) leads to the further formation of geranylgeraniol, polyprenols, dolichols and ubiquinone.
